1'-[1,2-di-(9Z,12Z-octadecadienoyl)-sn-glycero-3-phospho]-3'-[1-(9Z,12Z-octadecadienoyl)-sn-glycero-3-phospho]-glycerol + (9Z)-octadecenoyl-CoA = 1'-[1,2-di-(9Z,12Z-octadecadienoyl)-sn-glycero-3-phospho]-3'-[1-(9Z,12Z-octadecadienoyl)-2-(9Z-octadecenoyl)-sn-glycero-3-phospho]-glycerol + CoA
Rhea reaction RHEA:43676

Left side:
- 1'-[1,2-di-(9Z,12Z-octadecadienoyl)-sn-glycero-3-phospho]-3'-[1-(9Z,12Z-octadecadienoyl)-sn-glycero-3-phospho]-glycerol [trilinoleoyl 2-monolysocardiolipin(2−)]: CHEBI:83580; formula C63H110O16P2, charge -2; SMILES CCCCC/C=C\C/C=C\CCCCCCCC(=O)OC[C@@H](O)COP(=O)([O-])OCC(O)COP(=O)([O-])OC[C@@H](COC(=O)CCCCCCC/C=C\C/C=C\CCCCC)OC(=O)CCCCCCC/C=C\C/C=C\CCCCC
- (9Z)-octadecenoyl-CoA [oleoyl-CoA(4−)]: CHEBI:57387; formula C39H64N7O17P3S, charge -4; SMILES CCCCCCCC/C=C\CCCCCCCC(=O)SCCNC(=O)CCNC(=O)[C@H](O)C(C)(C)COP(=O)([O-])OP(=O)([O-])OC[C@H]1O[C@@H](n2cnc3c(N)ncnc32)[C@H](O)[C@@H]1OP(=O)([O-])[O-]
Right side:
- 1'-[1,2-di-(9Z,12Z-octadecadienoyl)-sn-glycero-3-phospho]-3'-[1-(9Z,12Z-octadecadienoyl)-2-(9Z-octadecenoyl)-sn-glycero-3-phospho]-glycerol [1,1',2-trilinoleoyl-2'-oleoyl cardiolipin(2−)]: CHEBI:83582; formula C81H142O17P2, charge -2; SMILES CCCCC/C=C\C/C=C\CCCCCCCC(=O)OC[C@H](COP(=O)([O-])OCC(O)COP(=O)([O-])OC[C@@H](COC(=O)CCCCCCC/C=C\C/C=C\CCCCC)OC(=O)CCCCCCC/C=C\CCCCCCCC)OC(=O)CCCCCCC/C=C\C/C=C\CCCCC
- CoA [coenzyme A(4−)]: CHEBI:57287; formula C21H32N7O16P3S, charge -4; SMILES CC(C)(COP(=O)([O-])OP(=O)([O-])OC[C@H]1O[C@@H](n2cnc3c(N)ncnc32)[C@H](O)[C@@H]1OP(=O)([O-])[O-])[C@@H](O)C(=O)NCCC(=O)NCCS
Reaction SMILES (left to right): CCCCC/C=C\C/C=C\CCCCCCCC(=O)OC[C@@H](O)COP(=O)([O-])OCC(O)COP(=O)([O-])OC[C@@H](COC(=O)CCCCCCC/C=C\C/C=C\CCCCC)OC(=O)CCCCCCC/C=C\C/C=C\CCCCC.CCCCCCCC/C=C\CCCCCCCC(=O)SCCNC(=O)CCNC(=O)[C@H](O)C(C)(C)COP(=O)([O-])OP(=O)([O-])OC[C@H]1O[C@@H](N2C=NC3=C2N=CN=C3N)[C@H](O)[C@@H]1OP(=O)([O-])[O-]>>CCCCC/C=C\C/C=C\CCCCCCCC(=O)OC[C@H](COP(=O)([O-])OCC(O)COP(=O)([O-])OC[C@@H](COC(=O)CCCCCCC/C=C\C/C=C\CCCCC)OC(=O)CCCCCCC/C=C\CCCCCCCC)OC(=O)CCCCCCC/C=C\C/C=C\CCCCC.CC(C)(COP(=O)([O-])OP(=O)([O-])OC[C@H]1O[C@@H](N2C=NC3=C2N=CN=C3N)[C@H](O)[C@@H]1OP(=O)([O-])[O-])[C@@H](O)C(=O)NCCC(=O)NCCS
Status: approved, chemically balanced.
Specific form of: 1'-[1,2-diacyl-sn-glycero-3-phospho],3'-[1-acyl-sn-glycero-3-phospho]-glycerol + (9Z)-octadecenoyl-CoA = 1'-[1,2-diacyl-sn-glycero-3-phospho],3'-[1-acyl,2-(9Z)-octadecenoyl-sn-glycero-3-phospho]-glycerol + CoA (RHEA:37611)

Enzymes curated in Swiss-Prot (4 proteins, 4 organisms):
- Homo sapiens (Human): HADHA, Trifunctional enzyme subunit alpha, mitochondrial (P40939; physiological direction left-to-right; experimental; PMID:23152787)
- Mus musculus (Mouse): Hadha, Trifunctional enzyme subunit alpha, mitochondrial (Q8BMS1; physiological direction left-to-right; by similarity)
- Rattus norvegicus (Rat): Hadha, Trifunctional enzyme subunit alpha, mitochondrial (Q64428; physiological direction left-to-right; by similarity)
- Sus scrofa (Pig): HADHA, Trifunctional enzyme subunit alpha, mitochondrial (Q29554; physiological direction left-to-right; by similarity)

Literature: PMID:23152787
